Pathway: L-phenylalanine biosynthesis
Organism: Mycobacteroides abscessus (strain ATCC 19977 / DSM 44196 / CCUG 20993 / CIP 104536 / JCM 13569 / NCTC 13031 / TMC 1543 / L948) (Mycobacterium abscessus)

Class: Amino-acid biosynthesis

Sub-pathway: phenylpyruvate from prephenate
Step 1 of 1: Prephenate dehydratase, gene pheA (MAB_0132), UniProt B1MEG8, EC 4.2.1.51
  prephenate + H(+) = 3-phenylpyruvate + CO2 + H2O [RHEA:21648]
